Type: protein
Organism: Homo sapiens

Targets:
- [this protein] up-regulates the activity of CBLB by phosphorylation at Tyr363, Tyr133. PMID 31531847
- [this protein] stabilizes MLKL by phosphorylation at Tyr376. PMID 31230815
- [this protein] down-regulates the activity of FOXO3 by phosphorylation. PMID 21291561

Regulator: TYRO3
Identifier: Q06418
Protein name: Tyrosine-protein kinase receptor TYRO3